An Update on Cholera Immunity and Current and Future Cholera Vaccines
An Update on Cholera Immunity and Current and Future Cholera Vaccines. Jan Holmgren. Trop Med Infect Dis. 2021 Jun;6(2):64. PMC8167659, F1

Pathogenesis of cholera and mode of action of the cholera toxin. (A) In the 1970s, the pathogenesis of cholera rapidly became better understood than any other infectious disease, as summarized in this figure from a Nobel Symposium on cholera in 1978 (A-M. Svennerholm, p.162 in []). After ingesting contaminated food or water, V. cholerae bacteria colonize the small intestine and secrete the cholera toxin, a doughnut-like protein with a central enzymatic toxic-active A (A1 + A2) subunit that is associated with a cell-binding pentamer of B subunits (B5). After binding to cell surface receptors identified as the GM1 ganglioside (the first-ever structurally defined mammalian cell receptors), the A subunit dissociates from the B subunits and its A1 entity binds to and ADP-ribosylates the GTP-binding Gs adenyl cyclase protein. This leads to the production of cyclic AMP (cAMP), which in turn induces the secretion of chloride, bicarbonate, and water from intestinal crypt cells and blocks sodium chloride and water uptake from villus cells, resulting in the watery diarrhea, dehydration, and acidosis that is typical of severe cholera. (B) Subsequent crystallographic studies have confirmed the A:B5 dough-nut structure of the cholera toxin and further detailed knowledge has been gained about the way the cholera toxin induces fluid secretion. After binding to GM1 ganglioside receptors, which are mainly localized in lipid rafts on the cell surface, the toxin is endocytosed and, via a retrograde pathway, travels to the endoplasmic reticulum (ER). In the ER, the A subunit dissociates from the B subunits and, through translocation via the ER degradosome pathway, A1 is released into the cytosol. After refolding, A1 ADP-ribosylates Gs, stimulating the adenyl cyclase (AC) complex to produce increased levels of cAMP, leading to the activation of protein kinase A (PKA), phosphorylation of the major chloride channel CFTR (the cystic fibrosis transmembrane conductance regulator), and the secretion of chloride (Cl−), among other effects, resulting in the often lethal cholera diarrhea and fluid loss.

Text mining of the figure suggests these Mus musculus genes: ci, H20, Cftr, gs, Gs
